FGF2 (fibroblast growth factor 2 (basic))
Signalling relations curated in SPIKE. Organism: Homo sapiens.

- Member of: FGF (family)
- Upstream: CASP1 activates (+) FGF2 by physical interaction. promotes non-conventional secretion [Keller 2008, PMID 18329368]
- Interacts with: FGFR1 (Y2H) [PMID 17145710]; FGFR2 (Y2H) [PMID 17145710, 17981115]; CK2 (Y2H) [PMID 12396231]; FGFBP1 (IP) [PMID 16257968, 16713569]; HSPG2 (IP) [PMID 16713569]; PSMC5 (IP) [PMID 18329368]; RPS19 [PMID 11716516]